Organism: Homo sapiens

Components:
- tetra-mu3-sulfido-tetrairon (CHEBI:49883), 1 copy
- REV3L (DNA polymerase zeta catalytic subunit, UniProt O60673), 1 copy
- POLD2 (DNA polymerase delta subunit 2, UniProt P49005)
- POLD3 (DNA polymerase delta subunit 3, UniProt Q15054)
- MAD2L2 (Mitotic spindle assembly checkpoint protein MAD2B, UniProt Q9UI95), 1 copy

EC: 2.7.7.7
Rhea reactions: RHEA:22508
Reactome: R-HSA-110279
PDB structures: 3abd
Evidence: biological system reconstruction evidence based on inference from background scientific knowledge used in manual assertion (ECO:0005547)
References: PMID 31410467, PMID 23143872, PMID 24449906

Complex: DNA polymerase zeta complex
Complex Portal accession: CPX-994
Also called: Polymerase-zeta complex; Pol-zeta4 complex

Error prone DNA polymerase active in translesion DNA synthesis in response to stalled DNA replication forks, for example at sites of covalent DNA lesions such as UV radiation-induced photo-products.

Gene Ontology: zeta DNA polymerase complex (GO:0016035); DNA-directed DNA polymerase activity (GO:0003887); error-prone translesion synthesis (GO:0042276); damaged DNA binding (GO:0003684)